Organism: Pseudomonas aeruginosa PAO1
Source: PAMDB

## Proteins
Phosphoadenosine phosphosulfate reductase (cysH, PA1756); Phosphoserine aminotransferase (serC, PA3167); Sulfate adenylyltransferase subunit 2 (cysD, PA4443)

## Metabolites
Adenosine diphosphate; Coenzyme A; Phosphate; Sulfate; NADH; L-Serine; Oxoglutaric acid; Water; NADP; NADPH; Sulfite; Pyrophosphate; O-Acetylserine; Thiosulfate; Hydrogen sulfide; Acetic acid; Hydrogen Ion; Adenosine triphosphate; Adenosine 3',5'-diphosphate; L-Cysteine; Cysteine-S-sulfate; 3-Phosphoglyceric acid; NAD; Adenosine phosphosulfate; Phosphohydroxypyruvic acid; Phosphoadenosine phosphosulfate; Acetyl-CoA; L-Glutamic acid

Pathway: cysteine biosynthesis